CCT6A (chaperonin containing TCP1, subunit 6A (zeta 1))
Signalling relations curated in SPIKE. Organism: Homo sapiens.

Interacts with: TBK1 (Y2H) [PMID 14743216, 17145710]; MYO3A; MAP3K3 (Y2H) [PMID 14743216, 17145710]; MAP3K1 (Y2H) [PMID 14743216, 17145710]; YWHAZ [PMID 15161933]; CDH1 (Y2H) [PMID 17145710]